PDGF receptor beta - PDGF-DD complex
Organism: Mus musculus
Complex Portal accession: CPX-2917
Also called: PDGFRB-PDGFD heterotetramer; PDGFRB-PDGFD complex; PDGFR beta - PDGF-DD heterotetramer; PDGFR beta - PDGF-DD complex; PDGFR receptor beta - PDGF-DD heterotetramer
Assembly: Heterotetramer

Platelet-derived growth factor (PDGF) receptor beta (PDGFRbeta) that is activated by its bound ligand, PDGF D-chain. PDGFRbeta is a tyrosine-protein kinase that acts as a cell-surface receptor for PDGFB, and its related B- and C-chains, PDGFB (P31240) and PDGFC (Q8CI19). It autophosphorylates on multiple tyrosines upon ligand binding initiating several signalling cascades and phosphorylation of downstream targets. Plays an essential role in the regulation of embryonic development, cell proliferation, cell migration, survival and chemotaxis. Potent mitogen for cells of mesenchymal origin. Plays an important role in wound healing. Induces macrophage recruitment, increased interstitial pressure, and blood vessel maturation during angiogenesis. Can initiate events that lead to a mesangial proliferative glomerulonephritis, including influx of monocytes and macrophages and production of extracellular matrix

Properties: Heterotetramer, consisting of a dimeric ligand, PDGF-DD (CPX-2915), and a receptor, PDGFRbeta, that dimerises upon ligand binding.

Gene Ontology: platelet-derived growth factor receptor binding (GO:0005161); platelet-derived growth factor receptor-beta signaling pathway (GO:0035791); growth factor activity (GO:0008083); platelet-derived growth factor receptor-ligand complex (GO:1990270); peptidyl-tyrosine autophosphorylation (GO:0038083); platelet-derived growth factor beta-receptor activity (GO:0005019)

Components:
Pdgfrb (Platelet-derived growth factor receptor beta, UniProt P05622), 2 copies
Pdgfd (Platelet-derived growth factor D, UniProt Q925I7), 2 copies

EC: 2.7.10.1
Evidence: biological system reconstruction evidence based on homology evidence used in manual assertion (ECO:0005610)
References: PMID 15207811, PMID 16279938